# Pigr-Vps35-Vps26a-Vps29 complex
Organism: Rattus norvegicus
Source: CORUM 5.0

Subunits:
1. Pigr
2. Vps26a
3. Vps29
4. Vps35